Organism: Pyricularia oryzae (strain 70-15 / ATCC MYA-4617 / FGSC 8958) (Rice blast fungus) (Magnaporthe oryzae)

Member: Cytochrome P450 monooxygenase ABA1, gene ABA1, UniProt G4N2Y3, EC 1.-.-.-
  Cofactors: heme
  Location: Membrane; Single-pass membrane protein
  Function: Cytochrome P450 monooxygenase involved in the biosynthesis of abscisic acid (ABA), a phytohormone that acts antagonistically toward salicylic acid (SA), jasmonic acid (JA) and ethylene (ETH) signaling, to impede plant defense responses (PubMed:26648962). During pathogen-host interaction, ABA plays a dual role in disease severity by increasing plant susceptibility and accelerating pathogenesis in the fungus itself (PubMed:26648962). The first step of the pathway catalyzes the reaction from farnesyl diphosphate to alpha-ionylideneethane performed by the alpha-ionylideneethane synthase ABA3 via a three-step reaction mechanism involving 2 neutral intermediates, beta-farnesene and allofarnesene (By similarity). The cytochrome P450 monooxygenase ABA1 might then be involved in the conversion of alpha-ionylideneethane to alpha-ionylideneacetic acid (By similarity). Alpha-ionylideneacetic acid is further converted to abscisic acid in 2 steps involving the cytochrome P450 monooxygenase ABA2 and the short-chain dehydrogenase/reductase ABA4, via the intermediates 1'-deoxy-ABA or 1',4'-trans-diol-ABA, depending on the order of action of these 2 enzymes (By similarity). ABA2 is responsible for the hydroxylation of carbon atom C-1' and ABA4 might be involved in the oxidation of the C-4' carbon atom (By similarity).
  Evidence for the pathway: experimental (PMID:26648962)
Member: Cytochrome P450 monooxygenase ABA2, gene ABA2, UniProt G4N2X2, EC 1.-.-.-
  Cofactors: heme
  Location: Membrane; Single-pass membrane protein
  Function: Cytochrome P450 monooxygenase involved in the biosynthesis of abscisic acid (ABA), a phytohormone that acts antagonistically toward salicylic acid (SA), jasmonic acid (JA) and ethylene (ETH) signaling, to impede plant defense responses (PubMed:26648962). During pathogen-host interaction, ABA plays a dual role in disease severity by increasing plant susceptibility and accelerating pathogenesis in the fungus itself (PubMed:26648962). The first step of the pathway catalyzes the reaction from farnesyl diphosphate to alpha-ionylideneethane performed by the alpha-ionylideneethane synthase ABA3 via a three-step reaction mechanism involving 2 neutral intermediates, beta-farnesene and allofarnesene (By similarity). The cytochrome P450 monooxygenase ABA1 might then be involved in the conversion of alpha-ionylideneethane to alpha-ionylideneacetic acid (By similarity). Alpha-ionylideneacetic acid is further converted to abscisic acid in 2 steps involving the cytochrome P450 monooxygenase ABA2 and the short-chain dehydrogenase/reductase ABA4, via the intermediates 1'-deoxy-ABA or 1',4'-trans-diol-ABA, depending on the order of action of these 2 enzymes (By similarity). ABA2 is responsible for the hydroxylation of carbon atom C-1' and ABA4 might be involved in the oxidation of the C-4' carbon atom (By similarity).
  Evidence for the pathway: experimental (PMID:26648962)
Member: Short-chain dehydrogenase/reductase ABA4, gene ABA4, UniProt G4N1P8, EC 1.1.1.-
  Function: Short-chain dehydrogenase/reductase involved in the biosynthesis of abscisic acid (ABA), a phytohormone that acts antagonistically toward salicylic acid (SA), jasmonic acid (JA) and ethylene (ETH) signaling, to impede plant defense responses (PubMed:26648962). During pathogen-host interaction, ABA plays a dual role in disease severity by increasing plant susceptibility and accelerating pathogenesis in the fungus itself (PubMed:26648962). The first step of the pathway catalyzes the reaction from farnesyl diphosphate to alpha-ionylideneethane performed by the alpha-ionylideneethane synthase ABA3 via a three-step reaction mechanism involving 2 neutral intermediates, beta-farnesene and allofarnesene (By similarity). The cytochrome P450 monooxygenase ABA1 might then be involved in the conversion of alpha-ionylideneethane to alpha-ionylideneacetic acid (By similarity). Alpha-ionylideneacetic acid is further converted to abscisic acid in 2 steps involving the cytochrome P450 monooxygenase ABA2 and the short-chain dehydrogenase/reductase ABA4, via the intermediates 1'-deoxy-ABA or 1',4'-trans-diol-ABA, depending on the order of action of these 2 enzymes (By similarity). ABA2 is responsible for the hydroxylation of carbon atom C-1' and ABA4 might be involved in the oxidation of the C-4' carbon atom (By similarity).
  Evidence for the pathway: experimental (PMID:26648962)

Pathway: Hormone biosynthesis in Pyricularia oryzae (strain 70-15 / ATCC MYA-4617 / FGSC 8958) (Rice blast fungus) (Magnaporthe oryzae).
